One subsystem of Staphylococcus aureus N315 (BioModels MODEL2007150001), a genome-scale metabolic model of Staphylococcus aureus: 1 reaction.
The model assigns no subsystems; reactions are grouped by the KEGG pathway of their KEGG reaction, so a group may be only a fragment of its pathway.

1. R05931, EC 2.4.1.226
   UDP-D-glucuronate + (Gal)2(GalNAc)1(GlcA)1(Xyl)1(Ser)1 <=> UDP + (Gal)2(GalNAc)1(GlcA)2(Xyl)1(Ser)1  (cytosol)
   KEGG R05931

Subsystem: Glycosaminoglycan biosynthesis - chondroitin sulfate / dermatan sulfate